MNXR203075: reaction in the MetaNetX namespace

Reaction: 4 reduced [NADPH--hemoprotein reductase] + variecoladiene + 4 O2 = 4 oxidized [NADPH--hemoprotein reductase] + variecolin + 6 H2O
Not balanced or not checked.
Compounds:
- reduced [NADPH--hemoprotein reductase] (MNXM1090405; rheaG:11964)
- variecoladiene (MNXM1411086; chebi:230481), C25H40, charge 0, SMILES C=C(C)[C@H]1CC[C@@]2(C)CC[C@]3(C)C[C@H]4[C@@H](C)CC[C@H]4/C(C)=C\C[C@H]3[C@H]12
- O2 (MNXM735438; chebi:15379), O2, charge 0, SMILES O=O
- oxidized [NADPH--hemoprotein reductase] (MNXM1090406; rheaG:11965)
- variecolin (MNXM113838; chebi:66349), C25H36O2, charge 0, SMILES C=C(C)[C@H]1CC[C@@]2(C)CC[C@]3(C)C[C@H]4[C@@H](C)CC(=O)[C@H]4/C(C=O)=C\C[C@H]3[C@H]12
- H2O (WATER; mnx:WATER), H2O, charge 0, SMILES [H]O[H]

The same reaction in each source database:
- Rhea 79691: variecoladiene + 4 reduced [NADPH--hemoprotein reductase] + 4 O2 = variecolin + 4 oxidized [NADPH--hemoprotein reductase] + 6 H2O + 4 H(+)
